ACO2: innate immunity interactions
Curated in InnateDB. Organism: Homo sapiens.

- APP interacts with ACO2 (physical association). protein array, PMID 21832049
- CDK2 interacts with ACO2 (physical association). coimmunoprecipitation, embryonic stem cell line, PMID 21319273